Sine oculis homeobox 1 protein expression, increased
Key event 2330, AOP-Wiki

Level of organisation: Molecular
Cell type: precursor cell
Component: process translation (GO:0006412), object homeobox protein SIX1 (PR:000014896), action increased
Upstream events: Sine oculis homeobox 1 gene expression, increased
Downstream events: Promotion, Sine oculis homeobox 1 positive progenitor cells in endometrium
Taxa (evidence): Homo sapiens (high), Mus musculus (high), Gallus gallus (high)
Life stages: Embryo (high), Fetal (high), Adult (high)
Sex: Unspecific (high)

Part of:
- Early-life estrogen receptor agonism leading to endometrial adenosquamous carcinoma via promotion of sine oculis homeobox 1 progenitor cells (AOP 167, as key event)

How it works:
The sine oculis homeobox homolog (SIX1) protein is a transcription factor whose expression varies widely throughout an organisms lifespan. It plays a central role during during embryonic development; contributing to skeletal myogensis, sensory neuron develpment, nephrogenisis, and mammary gland development, among others (Coletta et al., 2010, O'Brien et al., 2016, Yajima et al., 2014, and Wu et al., 2014). In normal adults, SIX1 levels are greatly reduced but can be re-activated in response to injury and some forms of cancer (Jin et al., 2021). It has also been shown to be a novel repressor of senescence (Adrados et al., 2016).

How it is measured or detected:
Detection and quantification methods include:
- Western blotting
- Immunohistochemistry
- Immunofluorescence
- Flow cytometry
- ELISA

Taxonomic applicability:
Taxonomic Applicability
Measurements of SIX1 protein levels have been made across vertebrates, mice, fish, amphibians and humans. Though conserved, there are different regulatory mechanisms across species and organ progenitor cells (O'Brien et al., 2016). SeqAPASS results for taxonomic conservation is attached for SIX1a (NP_001009904.1), SIX1b (NP_996978.1), and SIX1 (NP_005973.1) as SIX1 SeqAPASS.csv.
Lifestage Applicability
It is expressed most highly early in development but can be re-expressed in response to injury and as assocatied with cancer.
Sex Applicability
Expression of this protein is not sex specific.

References:
Adrados, I., Larrasa-Alonso, J., Galarreta, A., López-Antona, I., Menéndez, C., Abad, M., ... & Palmero, I. (2016). The homeoprotein SIX1 controls cellular senescence through the regulation of p16INK4A and differentiation-related genes. Oncogene, 35(27), 3485-3494.
Coletta, R. D., McCoy, E. L., Burns, V., Kawakami, K., McManaman, J. L., Wysolmerski, J. J., & Ford, H. L. (2010). Characterization of the Six1 homeobox gene in normal mammary gland morphogenesis. BMC developmental biology, 10(1), 4.
Jin, Y., Zhang, M., Li, M., Zhang, H., Zhao, L., Qian, C., ... & Cao, C. (2021). SIX1 activation is involved in cell proliferation, migration, and anti-inflammation of acute ischemia/reperfusion injury in mice. Frontiers in Molecular Biosciences, 8, 725319.
Ma, M., Cai, B., Jiang, L., Abdalla, B. A., Li, Z., Nie, Q., & Zhang, X. (2018). lncRNA-Six1 is a target of miR-1611 that functions as a ceRNA to regulate Six1 protein expression and fiber type switching in chicken myogenesis. Cells, 7(12), 243.
McCoy, E. L., Iwanaga, R., Jedlicka, P., Abbey, N. S., Chodosh, L. A., Heichman, K. A., ... & Ford, H. L. (2009). Six1 expands the mouse mammary epithelial stem/progenitor cell pool and induces mammary tumors that undergo epithelial-mesenchymal transition. The Journal of clinical investigation, 119(9), 2663-2677.
Micalizzi, D. S., Christensen, K. L., Jedlicka, P., Coletta, R. D., Barón, A. E., Harrell, J. C., ... & Ford, H. L. (2009). The Six1 homeoprotein induces human mammary carcinoma cells to undergo epithelial-mesenchymal transition and metastasis in mice through increasing TGF-β signaling. The Journal of clinical investigation, 119(9), 2678-2690.
O'Brien, L. L., Guo, Q., Lee, Y., Tran, T., Benazet, J. D., Whitney, P. H., ... & McMahon, A. P. (2016). Differential regulation of mouse and human nephron progenitors by the Six family of transcriptional regulators. Development, 143(4), 595-608.
Wu, W., Huang, R., Wu, Q., Li, P., Chen, J., Li, B., & Liu, H. (2014). The role of Six1 in the genesis of muscle cell and skeletal muscle development. International journal of biological sciences, 10(9), 983.
Yajima, H., Suzuki, M., Ochi, H., Ikeda, K., Sato, S., Yamamura, K. I., ... & Kawakami, K. (2014). Six1 is a key regulator of the developmental and evolutionary architecture of sensory neurons in craniates. BMC biology, 12(1), 40.